Organism: Homo sapiens
Source: Phospho.ELM

Substrates and sites (2):
- MAP4 (microtubule associated protein 4): S941 DLKNVRSKVGSTENIKHQPGG; S1073 FKEKAQAKVGSLDNVGHLPAG; PMID 8631898
- HDAC7 (histone deacetylase 7): S155 PEHFPLRKTVSEPNLKLRYKP; PMID 16980613

Kinase or kinase group: MARK group
